CAP2: pathway-derived functional interactions
Reactome functional interaction network. Organism: Homo sapiens.

CAP2 is acted on by [expression control] ESR1.
CAP2 is functionally linked, without direction, to [same complex, shared input] ABL1, ABL2, ROBO1, SLIT2.